Protein complexes predicted from mass spectrometry experiments, hu.MAP 3.0, confidence level 6 of 6 (1 is the highest)
Organism: Homo sapiens

Complex 12721.1: SH3BP5, RAB11FIP1, RAB11FIP2, SH3BP5L, BICD1
Complex 12722.1: CRP, NPPB, ST8SIA6, C1GALT1
Complex 12723.1: PLEKHO1, CENPV, LGALS13, LENEP
Complex 12724.1: HMGN2, CHMP1A
Complex 12725.1: METTL26, MIEN1
Complex 12726.1: INPPL1, RLBP1, STAT6, RTL10, PCYT2
Complex 12727.1: GTPBP6, PTTG1, SRPRA, CHTF8, RFC4, RFC2, RFC5, RFC3, RPS27, EEFSEC, UBA52, RPP30, NSUN2, SKIC2, PDCD2, DECR1, UTP14C, MRM1, SKIC3, SAMD1, RPS27L, TRMT10C, CHTF18, REXO5, UHRF2, TRNT1, ATAD5, HSD17B10, CDC6, DSCC1, WDR6, PNO1
Complex 12728.1: SV2C, OR2G6, MINDY1, BTBD6
Complex 12729.1: GNAT3, RGS12, RGS14, GNG7, GNAI2, GNAI3, GNAO1, GNB3, GNAT2, RAP1GAP, GNAQ, GNG4, GNG10, GNG11, GNB1, GNB2, GNAI1, GNGT1, GNG3, GNG5, GNAS, GNA12, GNA13, OTUD3, CPNE8, SLC25A41, UBTD2, GNB4, RIC8A, GNG12
Complex 12730.1: DDTL, DUSP10
Complex 12731.1: AP4M1, PDE4B, CLEC4G, KNDC1, TEPSIN, SUV39H2, DISC1, AP4E1, AP4S1, AP4B1
Complex 12732.1: C8B, CFP, DPY19L3, RSPO3
Complex 12733.1: WTAP, ZC3H13, VIRMA, CBLL1, METTL3, NME8, CBLL2, RBM15B, WAC, METTL14
Complex 12734.1: SLC67A2, SLC2A9
Complex 12735.1: RND2, DDI2, PRR22, CPXCR1, DDI1, USP47, NRIP3
Complex 12736.1: NME4, DDAH1, NME1, NME2
Complex 12737.1: PAK4, CARMIL1, PARM1, GMPPA, PAK5
Complex 12738.1: FHL5, CEP76, ZFAND1, MAP10, SH2B3
Complex 12739.1: CHCHD2P9, BHLHE23
Complex 12740.1: TACC1, TACC2, CKAP5, TUSC1, RORB, SLAIN1, ARX, SLAIN2, TACC3
Complex 12741.1: DEFB135, ATRNL1, TAFA2, RNF157
Complex 12742.1: GRAMD4, ATF6B
Complex 12743.1: FGF17, ANKRD17, HOXA7
Complex 12744.1: CYB5B, HSD17B13, XPO7
Complex 12745.1: HMBOX1, MEMO1
Complex 12746.1: TMEM94, RGS9BP, CABLES1
Complex 12747.1: ZNF207, BUB3, SORBS3, BUB1B, PENK, CDC27, RRM2, NEK2, ANAPC15, CDC20, CDC16, CDC26, ANAPC16, ANAPC13, ANAPC1, MAGIX, CFAP97, CDC23, ANAPC7, ANAPC5, ANAPC4, ANAPC2, FBXO5, FZR1, ANAPC10
Complex 12748.1: LRRTM2, CANX, CHST15, GAL3ST2
Complex 12749.1: EEF2K, HSPA12B
Complex 12750.1: ARHGEF37, ZNRD2, FCHSD2, DNMBP, TLCD3B, SNX33, MTG1, BIN3
Complex 12751.1: MAPK11, MAPKAPK3
Complex 12752.1: DUS4L, UBE2H
Complex 12753.1: KIF21B, PTP4A2, UNC50, CNNM4, PTP4A1, CNNM1, ARL15
Complex 12754.1: SPAG1, RPL22L1, CKAP2
Complex 12755.1: WNT9B, NDUFA2
Complex 12756.1: CRYBG2, C12orf57
Complex 12757.1: PGD, ZFHX2
Complex 12758.1: HMX2, CCL5, LHPP, HDHD2, MYG1, SERTAD1
Complex 12759.1: MT2A, MT1A, MT1E, MT1F
Complex 12760.1: CCZ1B, CCIN
